SynGO synapse annotation of Gna11
Organism: Rattus norvegicus
Type: Gene Ontology causal activity model
Rationale: Figure 1: A series of synaptic biochemical fractions prepared from rat brain showed Gαq/11 (antibody that recognised GNAQ and GNA11) co-eluted in fractions with presynaptic marker proteins Munc-18 (STXBP1), synaptotagmin1 (SYT1), synapsin1 (SYN1), Bassoon (BSN). Various antibodies against G-proteins showed similar staining; Gαq, -Gαo, -Gαi and -Gβ (where the latter 2 were polyclonal/aspecific). Figure 6b, 7: pulldown of Gαq/11 within these biochemical fractions yields SYT1, SYN1, SNAP25 and Gβ (unknown which of GNB1-5). However, reverse-IP of synapsin did not yield Gαq while pulldown of Gβ did.. Experimental description: M&M: "The rat brain specimens were fractionated by differential centrifugation, essentially as described previously" antibody: anti-Gαq, -Gαo, -Gαi and -Gβ antibodies from Santa Cruz Biotechnology (Santa Cruz, CA, USA)
Gene products: Gna11

Annotated activities:
1. activity of Gna11 [PMID 17144906]
   occurs in: presynapse [PMID 17144906]